Reaction: S-Adenosyl-L-methionine + 3-Demethylubiquinone-9 <-> S-Adenosyl-L-homocysteine + Ubiquinone-9 (SABIO-RK)
Pathways: Ubiquinone and other terpenoid-quinone biosynthesis
KEGG Reaction: R07235